Proposed mechanism linking NGLY1 dysfunction to neuroinflammation
Tofacitinib Improves Motor Symptoms in Parkinsonism Associated with a Heterozygous NGLY1 Variant and Autoimmune Disease. Nuria Reina-Llompart, et al. Eur J Case Rep Intern Med. 2025;12(11). PMC12604884, F3

Proposed mechanism linking NGLY1 dysfunction to neuroinflammation. In the normal state A) misfolded glycoproteins within the endoplasmic reticulum (ER) are processed by NGLY1 which removes N-linked glycans and activates the transcription factor nuclear factor erythroid 2 related factor 1 (NFE2L1). Active NFE2L1 translocates to the nucleus and induces proteasome gene expression, promoting degradation of misfolded proteins and preservation of cellular homeostasis. In the presence of B) a pathogenic NGLY1 variant, defective deglycosylation leads to accumulation of inactive NFE2L1 and reduced proteasome activity, resulting in protein aggregation and cellular stress. Misfolded proteins may activate intracellular sensors such as melanoma differentiation-associated protein 5 (MDA5), which stimulates the Janus kinase/ signal transducer and activator of transcription (JAK/STAT) signalling cascade and upregulates type I interferons and pro-inflammatory cytokines. This pathway may contribute to neuroinflammation and dopaminergic neuronal dysfunction implicated in PD
